Reaction catalysed:
- 3 malonyl-CoA + acetyl-CoA + NADPH + 3 H(+) = 6-methylsalicylate + 3 CO2 + NADP(+) + 4 CoA + H2O
Rhea reactions: 3 malonyl-CoA + acetyl-CoA + NADPH + 3 H(+) = 6-methylsalicylate + 3 CO2 + NADP(+) + 4 CoA + H2O (RHEA:12240)
Pathways recorded on its proteins:
- Secondary metabolite biosynthesis; terpenoid biosynthesis (3)
- Mycotoxin biosynthesis; patulin biosynthesis (3)
- Secondary metabolite biosynthesis (2)

Swiss-Prot proteins (8 in 8 organisms):
- Arthrobotrys oligospora (strain ATCC 24927 / CBS 115.81 / DSM 1491) (Nematode-trapping fungus) (Didymozoophaga oligospora): AOL_s00215g283 (G1XU04)
- Aspergillus aculeatus (strain ATCC 16872 / CBS 172.66 / WB 5094): acuA (A0A1L9WN37)
- Aspergillus clavatus (strain ATCC 1007 / CBS 513.65 / DSM 816 / NCTC 3887 / NRRL 1 / QM 1276 / 107): patK (A1CFL8)
- Aspergillus niger (strain ATCC 1015 / CBS 113.46 / FGSC A1144 / LSHB Ac4 / NCTC 3858a / NRRL 328 / USDA 3528.7): yanA (G3Y419)
- Aspergillus terreus (strain NIH 2624 / FGSC A1156): atX (Q0CJ59)
- Penicillium expansum (Blue mold rot fungus): patK (A0A075TRC0)
- Penicillium patulum (Penicillium griseofulvum): P22367
- Penicillium terrestre: macA (A0A2P1DP91)

This is EC 2.3.1.165, 6-methylsalicylic acid synthase.
Other names: 6-MSAS; MSAS
Class: Transferases (EC 2.-.-.-) > Acyltransferases (EC 2.3.-.-) > Transferring groups other than amino-acyl groups (EC 2.3.1.-)
Comments:
- A multienzyme complex with a 4'-phosphopantetheine cofactor on the acyl carrier protein.
- It has a similar sequence to vertebrate type I fatty acid synthase.
- Acetoacetyl-CoA can also act as a starter molecule.
